MNXR170135: reaction in the MetaNetX namespace

Reaction: chenodeoxycholoyl-CoA + lithocholate = chenodeoxycholate + lithocholoyl-CoA
Mass and charge balanced.
Compounds:
- chenodeoxycholoyl-CoA (MNXM1103837; chebi:62989), C45H70N7O19P3S, charge -4, SMILES C[C@H](CCC(=O)SCCNC(=O)CCNC(=O)[C@H](O)C(C)(C)COP(=O)([O-])OP(=O)([O-])OC[C@H]1O[C@@H](N2C=NC3=C2N=CN=C3N)[C@H](O)[C@@H]1OP(=O)([O-])[O-])[C@H]1CC[C@H]2[C@@H]3[C@H](O)C[C@@H]4C[C@H](O)CC[C@]4(C)[C@H]3CC[C@]12C
- lithocholate (MNXM741060; chebi:29744), C24H39O3, charge -1, SMILES C[C@H](CCC(=O)[O-])[C@H]1CC[C@H]2[C@@H]3CC[C@@H]4C[C@H](O)CC[C@]4(C)[C@H]3CC[C@]12C
- chenodeoxycholate (MNXM727182; chebi:36234), C24H39O4, charge -1, SMILES C[C@H](CCC(=O)[O-])[C@H]1CC[C@H]2[C@@H]3[C@H](O)C[C@@H]4C[C@H](O)CC[C@]4(C)[C@H]3CC[C@]12C
- lithocholoyl-CoA (MNXM729839; chebi:87438), C45H70N7O18P3S, charge -4, SMILES C[C@H](CCC(=O)SCCNC(=O)CCNC(=O)[C@H](O)C(C)(C)COP(=O)([O-])OP(=O)([O-])OC[C@H]1O[C@@H](N2C=NC3=C2N=CN=C3N)[C@H](O)[C@@H]1OP(=O)([O-])[O-])[C@H]1CC[C@H]2[C@@H]3CC[C@@H]4C[C@H](O)CC[C@]4(C)[C@H]3CC[C@]12C

The same reaction in each source database:
- Rhea 53772: lithocholoyl-CoA + chenodeoxycholate = chenodeoxycholoyl-CoA + lithocholate
